MIR378G (Homo sapiens): relations recorded in Comparative Toxicogenomics Database

MIR378G is affected by Licochalcone B [PMID 33647349]; paracetamol [PMID 25092309]; sodium arsenite [PMID 29207610].